MNXR202323: reaction in the MetaNetX namespace

Reaction: (13S)-hydroperoxy-(9Z,11E)-octadecadienoate = (12R,13R)-epoxy-(11S)-hydroxy-(9Z)-octadecenoate
Mass and charge balanced.
Compounds:
- (13S)-hydroperoxy-(9Z,11E)-octadecadienoate (MNXM1104179; chebi:57466), C18H31O4, charge -1, SMILES CCCCC[C@@H](/C=C/C=C\CCCCCCCC(=O)[O-])OO
- (12R,13R)-epoxy-(11S)-hydroxy-(9Z)-octadecenoate (MNXM1378797; chebi:194412), C18H31O4, charge -1, SMILES CCCCC[C@H]1O[C@@H]1[C@@H](O)/C=C\CCCCCCCC(=O)[O-]

The same reaction in each source database:
- Rhea 75679: (13S)-hydroperoxy-(9Z,11E)-octadecadienoate = (12R,13R)-epoxy-(11S)-hydroxy-(9Z)-octadecenoate
